Causal activity model. Organism: Danio rerio.

1. sequence-specific mRNA binding, enabled by mir146a [physical interaction: PMID 30619488]
   input: jmjd6 [PMID 30619488]
   part of: miRNA-mediated post-transcriptional gene silencing (input jmjd6) [PMID 30619488]

2. sequence-specific mRNA binding, enabled by mir193a-1 [physical interaction: PMID 30619488]
   input: jmjd6 [PMID 30619488]
   part of: miRNA-mediated post-transcriptional gene silencing (input jmjd6) [PMID 30619488]

Gene products: jmjd6, mir146a, mir193a-1

Model: ZDB-PUB-190109-9 miR-146a, miR193a